Text mining of the figure suggests these Homo sapiens genes: EPHA1, DDIT3, FTL, CHGA, LGALS3, SSTR2, XIAP, KRT4, AZGP1, BTK, C5, CALCA, CD6, APP, ALPP, AMBP, CD36, MBL2, EPHA6, IL34, ZAP70, LAG3, SERPINA4, MAPT, MAPK8, MICB, FGFR2, FTH1, FURIN

Caption: Affected protein networks were identified using the 40 differentially expressed proteins together with APP and TAU (MAPT) identified in the study by IPA. (A–F) Up-regulated proteins are shown in red, and down-regulated proteins in green. (A) Cell signaling and cellular function and maintenance was the most affected network. (B) The identified proteins were found to produce an over-activation of networks involving lipopolysaccharides (LPS) and dexamethasone. (C) Among the most affected cellular functions, cell activation and the calcium amount were predicted to be activated, together with alterations in behavior (D). (E) A lesser activation of TGFβ-mediated networks was predicted, and (F) the production of reactive oxygen species was predicted to be inhibited, when APP and Tau were removed from the dataset for the analysis. Fx, function; CP, cell process.
Paper: Identification of prefrontal cortex protein alterations in Alzheimer’s disease. Maria Garranzo-Asensio, et al. Oncotarget. 2018 Feb 16;9(13):10847-10867. PMC5834268, F3
Pathway figure: Identification of prefrontal cortex protein alterations in Alzheimer’s disease
